Pathway: pyruvate fermentation to lactate
Organism: Dissostichus eleginoides (Patagonian toothfish) (Dissostichus amissus)

Class: Fermentation

Sub-pathway: (S)-lactate from pyruvate
Step 1 of 1: L-lactate dehydrogenase A chain, gene ldha, UniProt Q9PW61, EC 1.1.1.27
  (S)-lactate + NAD(+) <=> pyruvate + NADH + H(+) [RHEA:23444]
  Location: Cytoplasm
  Evidence for the pathway: by similarity
